MNXR150015: 3-sulfolactate bisulfite-lyase

Reaction: 3 H(+) (MNXM1) + pyruvate (MNXM23) + sulfite (MNXM726339) = 3-sulfolactic acid (MNXM4995)
Mass and charge balanced.
Compounds:
- H(+) (MNXM1; mnx:PROTON), H, charge 1, SMILES [H+]
- pyruvate (MNXM23; chebi:15361), C3H3O3, charge -1, SMILES CC(=O)C(=O)[O-]
- sulfite (MNXM726339; chebi:17359), O3S, charge -2, SMILES O=S([O-])[O-]
- 3-sulfolactic acid (MNXM4995; chebi:38023), C3H6O6S, charge 0, SMILES O=C(O)C(O)CS(=O)(=O)O
EC numbers: 4.4.1.24 ((2R)-sulfolactate sulfo-lyase)

The same reaction in each source database:
- ModelSEED rxn07449 (3-sulfolactate bisulfite-lyase; R07633): 3-Sulfolactate = Pyruvate + Sulfite
